The Anti-Microbial Pore-forming Peptide. C14R (AMP-C14R) Family (TC 1.D.276)

Transporter Classification Database family. Class 1: Channels/Pores; subclass 1.D: Non-Ribosomally Synthesized Channels.

The Anti-Microbial Pore-forming Peptide (AMP-C14R) Family Mildenberger et al. 2024 designed a peptide fitting the typical blueprint of amphipathic and membrane-active antimicrobial peptides, called C14R. This 2 kDa peptide consists of 16 amino acid residues (GSSGSLWRLIRRFLRR), with seven being either hydrophobic, aromatic, or non-polar, and nine being polar or positively charged, strictly separated on opposite sides of the predicted α-helix. The affinity of the peptide C14R to P. aeruginosa membranes and its intrinsic tendency to productively insert into membranes of such composition were analyzed by dynamic simulations. Its biological impact on the viability of two different P. aeruginosa reference strains was demonstrated by determining the minimal inhibitory concentrations (MICs), which were found to be in the range of 10-15 µg/mL. C14R's pore-forming capability was verified in a permeabilization assay based on the peptide-triggered uptake of fluorescent dyes into the bacterial cells. The peptide was used in radial diffusion assays, which are commonly used for susceptibility testing of antimicrobial peptides in clinical microbiology. In comparison to reference strains, six clinical P. aeruginosa isolates were clearly affected, thereby paving the way for further in-depth analyses of C14R as a promising new AMP drug in the future (Mildenberger et al. 2024).